Selenocompound metabolism (SABIO-RK pathway)

1. S-Adenosyl-L-methionine + Selenocysteine <-> S-Adenosyl-L-homocysteine + Se-Methylselenocysteine
   selenocysteine Se-methyltransferase (EC 2.1.1.280): Astragalus bisulcatus
2. S-Adenosyl-L-methionine + Selenomethionine <-> S-Adenosyl-L-homocysteine + Se-Methyl-L-selenomethionine
3. S-Adenosyl-L-methionine + L-Selenocysteine <-> S-Adenosyl-L-homocysteine + Se-Methyl-L-selenocysteine
   selenocysteine Se-methyltransferase (EC 2.1.1.280): Astragalus bisulcatus SMTA (P56707); Escherichia coli mmuM (Q47690)
4. Selenocysteine + Reduced acceptor <-> L-Alanine + Acceptor + Selenide
5. Selenocysteine + O-Phosphorylhomoserine <-> Phosphate + Selenocystathionine
6. Selenocysteine + O-Succinylhomoserine <-> Succinate + Selenocystathionine
7. L-Selenocysteine + Reduced acceptor <-> L-Alanine + Acceptor + Selenide
   selenocysteine lyase (EC 4.4.1.16): Arabidopsis thaliana NFS2 (Q93WX6), ABA3 (Q9C5X8); Mus musculus Scly (Q9JLI6)
   activators (+): CpSufE
   cofactors: Pyridoxal phosphate
8. H2O + Selenomethionine <-> NH3 + 2-Oxobutyrate + Methaneselenol
9. ATP + Selenomethionine + tRNA(Met) <-> Diphosphate + AMP + Selenomethionyl-tRNA(Met)
10. H2O + Acceptor + Selenite <-> Reduced acceptor + Selenate
11. ATP + H2O + Selenide <-> Phosphate + AMP + Selenophosphate
12. H2O + Selenocystathionine <-> Pyruvate + NH3 + Selenohomocysteine
13. ATP + Selenate <-> Diphosphate + Adenosine-5'-phosphoselenate
   sulfate adenylyltransferase (EC 2.7.7.4): Homo sapiens PAPSS1 (O43252); Spinacia oleracea
   cofactors: Mg2+